CERS6, ceramide synthase 6 (Homo sapiens)

Lipid-related gene in the LIPID MAPS Proteome Database (LMP000210). Gene ID 253782. UniProt Q6ZMG9.

Synonyms: CERS5; LASS6
Alternate names: ceramide synthase 6; longevity assurance homolog 6; LAG1 homolog, ceramide synthase 6
Map Location: 2q24.3
Function: May be involved in sphingolipid synthesis or its regulation.
Ptm: Glycosylation on Asn-18 is not necessary for function.
Similarity: Contains 1 homeobox DNA-binding domain.
Similarity: Contains 1 TLC (TRAM/LAG1/CLN8) domain.
Subcellular Location: Nucleus membrane {ECO
Reactome pathways: Sphingolipid de novo biosynthesis
GO function: DNA binding (IEA); sphingosine N-acyltransferase activity (IEA)
GO process: ceramide biosynthetic process (IEA); small molecule metabolic process (TAS); sphingolipid biosynthetic process (TAS); sphingolipid metabolic process (TAS)
GO component: endoplasmic reticulum membrane (TAS); integral component of membrane (IEA); membrane (IDA); nucleus (IEA)
Domains: Homeobox domain; Homeodomain-like; Longevity assurance, LAG1/LAC1; TRAM/LAG1/CLN8 homology domain